# References for The Benzoate:H+ Symporter (BenE) Family (TC 2.A.46)

Choudhary, A., H. Purohit, and P.S. Phale. (2017). Benzoate transport in Pseudomonas putida CSV86. FEMS Microbiol. Lett. 364:.
Neidle, E.L., C. Hartnett, L.N. Ornston, A. Bairoch, M. Rekik, and S. Harayama. (1991). Nucleotide sequences of the Acinetobacter calcoaceticus benABC genes for benzoate 1,2-dioxygenase reveal evolutionary relationships among multicomponent oxygenases. J. Bacteriol. 173: 5385-5395.
Weng, J., X. Zhou, P. Wiriyasermkul, Z. Ren, K. Chen, E. Gil-Iturbe, M. Zhou, and M. Quick. (2023). Insight into the mechanism of H-coupled nucleobase transport. Proc. Natl. Acad. Sci. USA 120: e2302799120.